# T-box(Val) regulon

Organism: Clostridium acetobutylicum ATCC 824
Source: RegPrecise 3
Regulator type: RNA regulatory element
Size: 2 genes in 2 operons
Method: comparative genomics reconstruction; positions are relative to the first gene's start codon

Regulated operons:
Operon ilvC
  Element: CAAAGACAATGATGA... at -393 (score 107.8)
  ilvC (CAC0091): Ketol-acid reductoisomerase (EC 1.1.1.86)
Operon valS
  Element: AATATAAACGCTGAA... at -268 (score 120.3)
  valS (CAC2399): Valyl-tRNA synthetase (EC 6.1.1.9)

Biological process: Amino acid metabolism
Effector: Val-tRNA
Regulator family: RF00230
Regulog: T-box(Val) - Clostridiaceae
